Organism: Chlorobaculum parvum (strain DSM 263 / NCIMB 8327) (Chlorobium vibrioforme subsp. thiosulfatophilum)

Sub-pathway: deamido-NAD(+) from nicotinate D-ribonucleotide
Step 1 of 1: Probable nicotinate-nucleotide adenylyltransferase, gene nadD (Cpar_2047), UniProt B3QLU8, EC 2.7.7.18
  nicotinate beta-D-ribonucleotide + ATP + H(+) = deamido-NAD(+) + diphosphate [RHEA:22860]
  Function: Catalyzes the reversible adenylation of nicotinate mononucleotide (NaMN) to nicotinic acid adenine dinucleotide (NaAD).
  Evidence for the pathway: by sequence model

Sub-pathway: NAD(+) from deamido-NAD(+) (ammonia route)
Step 1 of 1: NH(3)-dependent NAD(+) synthetase, gene nadE (Cpar_0584), UniProt B3QM51, EC 6.3.1.5
  deamido-NAD(+) + NH4(+) + ATP = AMP + diphosphate + NAD(+) + H(+) [RHEA:21188]
  Function: Catalyzes the ATP-dependent amidation of deamido-NAD to form NAD. Uses ammonia as a nitrogen source.
  Evidence for the pathway: by sequence model

Sub-pathway: quinolinate from iminoaspartate
Step 1 of 1: Quinolinate synthase, gene nadA (Cpar_0594), UniProt B3QM61, EC 2.5.1.72
  iminosuccinate + dihydroxyacetone phosphate => quinolinate + phosphate + 2 H2O + H(+) [RHEA:25888]
  Cofactors: [4Fe-4S] cluster
  Location: Cytoplasm
  Function: Catalyzes the condensation of iminoaspartate with dihydroxyacetone phosphate to form quinolinate.
  Evidence for the pathway: by sequence model

Pathway: NAD(+) biosynthesis (cofactor biosynthesis) in Chlorobaculum parvum (strain DSM 263 / NCIMB 8327) (Chlorobium vibrioforme subsp. thiosulfatophilum).
